Preliminary Analysis of the Formation Mechanism of Floret Color in Broccoli (Brassica oleracea L var. italica) Based on Transcriptomics and Targeted Metabolomics
Preliminary Analysis of the Formation Mechanism of Floret Color in Broccoli (Brassica oleracea L var. italica) Based on Transcriptomics and Targeted Metabolomics. Qingqing Shao, et al. Plants (Basel). 2025 Mar;14(6). PMC11945052, F7

Differential expression of genes related to the anthocyanin metabolic pathway in broccoli

Automatic matches of the figure's words to Homo sapiens gene names (unchecked): PAM, LRIT1, SHCBP1, LYST, PTPRF, SLC35A2, UGT1A, UGT1A1, UGT1A2P, UGT1A3, UGT1A4, UGT1A5, UGT1A6, UGT1A7, UGT1A8, UGT1A9, UGT1A10, UGT1A11P, UGT1A12P, UGT1A13P, UGT2A1, UGT2A2, UGT2A3, UGT2B4, UGT2B7, UGT2B10, UGT2B11, UGT2B15, UGT2B17, UGT2B24P, UGT2B25P, UGT2B26P, UGT2B27P, UGT2B28, UGT2B29P, UGT3A1, UGT3A2, UGT8
